Rotenone (part 4 of 7)
Homo sapiens, Comparative Toxicogenomics Database, MeSH D012402

- Resveratrol inhibits the reaction [Rotenone results in increased expression of SQSTM1 protein] (PMID 24451142)
- SQSTM1 protein results in decreased susceptibility to Rotenone (PMID 17360324)
- Rotenone inhibits the reaction [anacetrapib results in increased expression of STAR mRNA] (PMID 25617244)
- Rotenone inhibits the reaction [torcetrapib results in increased expression of STAR mRNA] (PMID 25617244)
- baicalin inhibits the reaction [Rotenone results in decreased expression of TFAM mRNA] (PMID 36446982)
- PQQ Cofactor inhibits the reaction [Rotenone results in decreased expression of TFAM mRNA] (PMID 30240821)
- PQQ Cofactor inhibits the reaction [Rotenone results in decreased expression of TFAM protein] (PMID 30240821)
- [Rosiglitazone co-treated with Rotenone] results in increased expression of TFAM protein (PMID 24374061)
- Rotenone binds to and results in decreased activity of THRA protein (PMID 25752796)
- Quercetin inhibits the reaction [Rotenone affects the localization of TJP1 protein] (PMID 23668856)
- Rotenone inhibits the reaction [Particulate Matter results in decreased expression of TJP1 mRNA] (PMID 28724416)
- Rotenone inhibits the reaction [Particulate Matter results in decreased expression of TJP1 protein] (PMID 28724416)
- Rotenone inhibits the reaction [Particulate Matter results in increased expression of TNF mRNA] (PMID 28724416)
- Rotenone inhibits the reaction [TNF protein results in increased abundance of Reactive Oxygen Species] (PMID 10973919)
- Resveratrol inhibits the reaction [Rotenone results in increased expression of TP53 mRNA] (PMID 25991017)
- Resveratrol inhibits the reaction [Rotenone results in increased expression of TP53 protein] (PMID 25991017)
- Resveratrol inhibits the reaction [Rotenone results in increased expression of TP53 protein modified form] (PMID 25991017)
- Rotenone inhibits the reaction [sodium arsenite results in increased expression of TP53 mRNA] (PMID 28703385)
- Rotenone results in increased expression of and results in increased phosphorylation of TP53 protein (PMID 21223980)
- TXN2 protein results in increased susceptibility to Rotenone (PMID 12080052)
- polydatin inhibits the reaction [Rotenone results in increased phosphorylation of ULK1 protein] (PMID 31926197)
- asiatic acid inhibits the reaction [Rotenone results in increased expression of VDAC1 mRNA] (PMID 18802751)
- asiatic acid inhibits the reaction [Rotenone results in increased expression of VDAC1 protein] (PMID 18802751)
- [Rotenone co-treated with Thenoyltrifluoroacetone] inhibits the reaction [Oxygen deficiency results in increased expression of VEGFA mRNA] (PMID 17671207)
- Rotenone inhibits the reaction [Acrolein results in increased expression of VEGFA protein] (PMID 22928487)
- Rotenone inhibits the reaction [Oxygen deficiency results in increased expression of VEGFA mRNA] (PMID 19091749, 23144690)
- Rotenone inhibits the reaction [Oxygen deficiency results in increased expression of VEGFA protein] (PMID 19091749)
- Rotenone inhibits the reaction [Oxygen deficiency results in increased secretion of VEGFA protein] (PMID 19091749, 19542490)
- Rotenone results in increased expression of and results in increased splicing of XBP1 mRNA (PMID 27345029)
- YWHAG protein results in decreased susceptibility to Rotenone (PMID 22490660)

Effects on cell and tissue processes:
- ND1 gene mutant form inhibits the reaction [Rotenone results in decreased aerobic respiration], in Bone and Bones, Cell Line, Tumor (PMID 29991444)
- ND1 gene mutant form inhibits the reaction [Rotenone results in decreased aerobic respiration], in A549 Cells (PMID 29991444)
- Rotenone results in decreased aerobic respiration, in Bone and Bones, Cell Line, Tumor (PMID 29991444)
- Rotenone results in decreased aerobic respiration, in A549 Cells (PMID 29991444)
- Rotenone results in decreased aerobic respiration, in Neural Stem Cells, Cell Line, Tumor (PMID 31926197)
- [Rotenone results in increased positive regulation of peptidyl-threonine phosphorylation] which results in increased AMP-activated protein kinase activity, in Lung, Cell Line, Tumor (PMID 27629431)
- baicalin affects the reaction [Rotenone results in increased apoptotic body], in THP-1 Cells (PMID 36446982)
- Rotenone results in increased apoptotic body, in THP-1 Cells (PMID 36446982)
- Acetylcysteine inhibits the reaction [Rotenone results in increased apoptotic DNA fragmentation], in Brain, Cell Line, Tumor (PMID 15120578)
- benzyloxycarbonyl-leucyl-glutamyl-histidyl-aspartic acid fluoromethyl ketone inhibits the reaction [Rotenone results in increased apoptotic DNA fragmentation], in Neurons, Cell Line (PMID 15280438)
- fraxetin inhibits the reaction [Rotenone results in increased apoptotic DNA fragmentation], in Brain, Cell Line, Tumor (PMID 15120578)
- MT2A protein inhibits the reaction [Rotenone results in increased apoptotic DNA fragmentation], in HeLa Cells (PMID 16402917)
- Rotenone results in increased apoptotic DNA fragmentation, in Neurons, Cell Line (PMID 15280438)
- Rotenone results in increased apoptotic DNA fragmentation, in HeLa Cells (PMID 16402917)
- Rotenone results in increased apoptotic DNA fragmentation, in Breast, Cell Line, Tumor (PMID 19777565)
- Rotenone results in increased apoptotic DNA fragmentation, in HL-60 Cells (PMID 12496265)
- Rotenone results in increased apoptotic DNA fragmentation, in Brain, Cell Line, Tumor (PMID 15120578)
- Tacrolimus inhibits the reaction [Rotenone results in increased apoptotic DNA fragmentation], in Neurons, Cell Line (PMID 15280438)
- Rotenone results in increased apoptotic nuclear changes, in Neural Stem Cells, Cell Line, Tumor (PMID 26124276)
- 2-(2-amino-3-methoxyphenyl)-4H-1-benzopyran-4-one inhibits the reaction [PQQ Cofactor inhibits the reaction [Rotenone results in increased apoptotic process]], in Neurons, Cell Line, Tumor (PMID 24755484)
- 3-methyladenine inhibits the reaction [kaempferol inhibits the reaction [Rotenone results in increased apoptotic process]], in Neurons, Cell Line, Tumor (PMID 20594614)
- Acetylcysteine inhibits the reaction [Rotenone results in increased apoptotic process], in HL-60 Cells (PMID 12496265)
- Acetylcysteine inhibits the reaction [Rotenone results in increased apoptotic process], in Brain, Cell Line, Tumor (PMID 15120578)
- Ammonium Chloride inhibits the reaction [kaempferol inhibits the reaction [Rotenone results in increased apoptotic process]], in Neurons, Cell Line, Tumor (PMID 20594614)
- Ascorbic Acid inhibits the reaction [[Rotenone co-treated with chromium hexavalent ion] results in increased apoptotic process], in HeLa Cells (PMID 24732427)
- Ascorbic Acid inhibits the reaction [Rotenone results in increased apoptotic process], in HL-60 Cells (PMID 12496265)
- aspartyl-glutamyl-valyl-aspartal inhibits the reaction [Rotenone results in increased apoptotic process], in Neurons, Cell Line (PMID 14976342)
- ATG5 protein affects the reaction [kaempferol inhibits the reaction [Rotenone results in increased apoptotic process]], in Neurons, Cell Line, Tumor (PMID 20594614)
- BAD protein affects the reaction [Rotenone results in increased apoptotic process], in Neurons, Cell Line (PMID 15280438)
- BECN1 affects the reaction [Deferoxamine inhibits the reaction [Rotenone results in increased apoptotic process]], in Neurons, Cell Line, Tumor (PMID 20546814)
- benzyloxycarbonyl-leucyl-glutamyl-histidyl-aspartic acid fluoromethyl ketone inhibits the reaction [Rotenone results in increased apoptotic process], in Neurons, Cell Line (PMID 15280438)
- benzyloxycarbonyl-valyl-alanyl-aspartic acid inhibits the reaction [Rotenone results in increased apoptotic process], in Neurons, Cell Line (PMID 14976342)
- Caffeine inhibits the reaction [Rotenone results in increased apoptotic process], in Brain, Cell Line, Tumor (PMID 18201823)
- Carbon Monoxide inhibits the reaction [Rotenone results in increased apoptotic process], in Neurons, Cell Line, Tumor (PMID 23593279)
- CASP9 protein affects the reaction [Rotenone results in increased apoptotic process], in Neurons, Cell Line (PMID 15280438)
- Cyclosporine inhibits the reaction [kaempferol inhibits the reaction [Rotenone results in increased apoptotic process]], in Neurons, Cell Line, Tumor (PMID 20594614)
- Deferoxamine inhibits the reaction [Rotenone results in increased apoptotic process], in Neurons, Cell Line, Tumor (PMID 20546814)
- dorsomorphin inhibits the reaction [Resveratrol inhibits the reaction [Rotenone results in increased apoptotic process]], in Neurons, Cell Line, Tumor (PMID 21778691)
- dorsomorphin promotes the reaction [Rotenone results in increased apoptotic process], in Neurons, Cell Line, Tumor (PMID 21778691)
- echinacoside affects the reaction [Rotenone results in increased apoptotic process], in HeLa Cells (PMID 23189969)
- echinacoside inhibits the reaction [Rotenone results in increased apoptotic process], in Neurons, Cell Line, Tumor (PMID 23189969)
- FBXO22 protein inhibits the reaction [Rotenone results in increased apoptotic process], in Neurons, Cell Line, Tumor (PMID 34182063)
- fraxetin inhibits the reaction [Rotenone results in increased apoptotic process], in Brain, Cell Line, Tumor (PMID 15120578)
- FUNDC1 protein affects the reaction [Rotenone results in increased apoptotic process], in Neurons, Cell Line, Tumor (PMID 32001317)
- GAPDH protein polymorphism promotes the reaction [Rotenone results in increased apoptotic process], in Neurons, Cell Line, Tumor (PMID 29886133)
- Glutathione inhibits the reaction [Rotenone results in increased apoptotic process], in HL-60 Cells (PMID 12496265)
- HIF1A affects the reaction [Deferoxamine inhibits the reaction [Rotenone results in increased apoptotic process]], in Neurons, Cell Line, Tumor (PMID 20546814)
- Hydrogen Peroxide promotes the reaction [Rotenone results in increased apoptotic process], in Neurons (PMID 12177198)
- isosalipurposide inhibits the reaction [Rotenone results in increased apoptotic process], in Hep G2 Cells (PMID 26028482)
- Isoxazoles inhibits the reaction [[SNCA gene mutant form results in increased susceptibility to Rotenone] which results in increased apoptotic process], in Dopaminergic Neurons, Cells, Cultured (PMID 24290359)
- JUN protein affects the reaction [Rotenone results in increased apoptotic process], in Neurons, Cell Line (PMID 14976342)
- kaempferol inhibits the reaction [Rotenone results in increased apoptotic process], in Neurons, Cell Line, Tumor (PMID 20594614)
- MAP2K3 protein affects the reaction [Rotenone results in increased apoptotic process], in Neurons, Cell Line (PMID 14976342)
- MAP2K4 protein affects the reaction [Rotenone results in increased apoptotic process], in Neurons, Cell Line (PMID 14976342)
- MAPK14 protein affects the reaction [Rotenone results in increased apoptotic process], in Neurons, Cell Line (PMID 17324951)
- MT2A protein inhibits the reaction [Rotenone results in increased apoptotic process], in HeLa Cells (PMID 16402917)
- MZF1 protein inhibits the reaction [Rotenone results in increased apoptotic process], in Neurons, Cell Line, Tumor (PMID 34602532)
- NTRK1 protein affects the reaction [echinacoside affects the reaction [Rotenone results in increased apoptotic process]], in HeLa Cells (PMID 23189969)
- NTRK2 protein affects the reaction [echinacoside affects the reaction [Rotenone results in increased apoptotic process]], in HeLa Cells (PMID 23189969)
- Ouabain promotes the reaction [Rotenone results in increased apoptotic process], in Jurkat Cells (PMID 19442964)
- PHLPP1 protein inhibits the reaction [FBXO22 protein inhibits the reaction [Rotenone results in increased apoptotic process]], in Neurons, Cell Line, Tumor (PMID 34182063)
- PINK1 protein affects the reaction [Rotenone results in increased apoptotic process], in Neurons, Cell Line, Tumor (PMID 32001317)
- PQQ Cofactor inhibits the reaction [Rotenone results in increased apoptotic process], in Neurons, Cell Line, Tumor (PMID 24755484)
- pyrazolanthrone inhibits the reaction [Rotenone results in increased apoptotic process], in Breast, Cell Line, Tumor (PMID 19777565)
- RBM3 protein affects the reaction [MZF1 protein inhibits the reaction [Rotenone results in increased apoptotic process]], in Neurons, Cell Line, Tumor (PMID 34602532)
- RBM3 protein affects the reaction [Rotenone results in increased apoptotic process], in Neurons, Cell Line, Tumor (PMID 34602532)
- Resveratrol inhibits the reaction [Rotenone results in increased apoptotic process], in Neurons, Cell Line, Tumor (PMID 21778691)
- [ropinirole binds to and results in increased activity of DRD3 protein] inhibits the reaction [Rotenone results in increased apoptotic process], in Neurons, Cell Line, Tumor (PMID 18242171)
- [Rotenone co-treated with chromium hexavalent ion] results in increased apoptotic process, in HeLa Cells (PMID 24732427)
- [Rotenone co-treated with Quercetin] results in increased apoptotic process, in Neurons, Cell Line, Tumor (PMID 20594614)
- Rotenone inhibits the reaction [evodiamine results in increased apoptotic process], in Stomach, Cell Line, Tumor (PMID 34808100)
- Rotenone promotes the reaction [Chlorpyrifos results in increased apoptotic process], in Neurons, Cell Line (PMID 14976342)
- Rotenone results in increased apoptotic process, in Neurons, Cell Line (PMID 14976342, 15280438, 17324951)
- Rotenone results in increased apoptotic process, in HeLa Cells (PMID 16402917, 23189969)
- Rotenone results in increased apoptotic process, in Breast, Cell Line, Tumor (PMID 19777565)
- Rotenone results in increased apoptotic process, in Hep G2 Cells (PMID 19777565, 26028482)
- Rotenone results in increased apoptotic process, in Neurons, Cell Line, Tumor (PMID 18242171, 20546814, 20594614)
- Rotenone results in increased apoptotic process, in Jurkat Cells (PMID 19442964)
- Rotenone results in increased apoptotic process, in Brain, Cell Line, Tumor (PMID 15120578, 18201823)
- Rotenone results in increased apoptotic process, in B-Lymphocytes, Cell Line (PMID 8891335)
- Rotenone results in increased apoptotic process, in HL-60 Cells (PMID 12496265)
- Rotenone results in increased apoptotic process, in Connective Tissue, Cell Line, Tumor (PMID 12496265)
- Rotenone results in increased apoptotic process, in Neurons (PMID 12177198)
- Rotenone results in increased apoptotic process, in Embryonic Structures, Neural Stem Cells (PMID 23807224)
- Rotenone results in increased apoptotic process, in Dermis, Fibroblasts, Cell Line (PMID 37394047)
- SB 203580 inhibits the reaction [Rotenone results in increased apoptotic process], in Breast, Cell Line, Tumor (PMID 19777565)
- SIRT3 protein inhibits the reaction [Rotenone results in increased apoptotic process], in Neurons, Cell Line, Tumor (PMID 27053302)
- [SNCA gene mutant form results in increased susceptibility to Rotenone] which results in increased apoptotic process, in Dopaminergic Neurons, Cells, Cultured (PMID 24290359)
- SOD2 inhibits the reaction [Rotenone results in increased apoptotic process], in Connective Tissue, Cell Line, Tumor (PMID 12496265)
- staurosporine aglycone affects the reaction [echinacoside affects the reaction [Rotenone results in increased apoptotic process]], in HeLa Cells (PMID 23189969)
- staurosporine aglycone inhibits the reaction [echinacoside inhibits the reaction [Rotenone results in increased apoptotic process]], in Neurons, Cell Line, Tumor (PMID 23189969)
- staurosporine aglycone inhibits the reaction [NTRK1 protein affects the reaction [echinacoside affects the reaction [Rotenone results in increased apoptotic process]]], in HeLa Cells (PMID 23189969)
- staurosporine aglycone inhibits the reaction [NTRK2 protein affects the reaction [echinacoside affects the reaction [Rotenone results in increased apoptotic process]]], in HeLa Cells (PMID 23189969)
- Tacrolimus inhibits the reaction [Rotenone results in increased apoptotic process], in Neurons, Cell Line (PMID 15280438)
- HRAS protein modified form affects the reaction [Rotenone results in decreased ATP biosynthetic process], in NIH 3T3 Cells (PMID 19923925)
- Rotenone affects ATP biosynthetic process, in Neurons, Cell Line, Tumor, Intracellular Space (PMID 32001317)
- [Rotenone affects ATP biosynthetic process] which results in decreased abundance of Adenosine Triphosphate, in Neurons, Cell Line, Tumor, Intracellular Space (PMID 32001317)
- Rotenone inhibits the reaction [DNAJC15 protein affects ATP biosynthetic process], in MCF-7 Cells (PMID 23530063)
- Rotenone results in decreased ATP biosynthetic process, in Killer Cells, Natural (PMID 17149696)
- Rotenone results in decreased ATP biosynthetic process, in Mesencephalon, Dopaminergic Neurons, Cell Line, Transformed, Mitochondria (PMID 29955902)
- Ascorbic Acid inhibits the reaction [[[Rotenone co-treated with chromium hexavalent ion] affects ATP metabolic process] which results in decreased abundance of Adenosine Triphosphate], in HeLa Cells (PMID 24732427)
- geraniol inhibits the reaction [Rotenone results in increased ATP metabolic process], in Neural Stem Cells, Cell Line, Tumor (PMID 30141137)
- geraniol inhibits the reaction [[Rotenone results in increased ATP metabolic process] which results in decreased abundance of Adenosine Triphosphate], in Neural Stem Cells, Cell Line, Tumor (PMID 30141137)
- Rotenone affects ATP metabolic process, in Hep G2 Cells (PMID 32949729)
- Rotenone affects ATP metabolic process, in Induced Pluripotent Stem Cells (PMID 32949729)
- Rotenone affects ATP metabolic process, in Neural Stem Cells (PMID 32949729)
- Rotenone affects ATP metabolic process, in Neurons, Cell Line, Transformed, Intracellular Space (PMID 33512557)
- Rotenone affects ATP metabolic process, in Hep G2 Cells, Cytoplasm (PMID 34642769)
- Rotenone affects ATP metabolic process, in Hep G2 Cells, Mitochondria (PMID 34642769)
- Rotenone affects ATP metabolic process, in Neurons, Cell Line, Tumor (PMID 37156403)
- [Rotenone affects ATP metabolic process] which results in decreased abundance of Adenosine Triphosphate, in Hep G2 Cells (PMID 32949729)
- [Rotenone affects ATP metabolic process] which results in decreased abundance of Adenosine Triphosphate, in Induced Pluripotent Stem Cells (PMID 32949729)
- [Rotenone affects ATP metabolic process] which results in decreased abundance of Adenosine Triphosphate, in Neural Stem Cells (PMID 32949729)
- [Rotenone affects ATP metabolic process] which results in decreased abundance of Adenosine Triphosphate, in Neurons, Cell Line, Transformed, Intracellular Space (PMID 33512557)
- [Rotenone affects ATP metabolic process] which results in decreased abundance of Adenosine Triphosphate, in Hep G2 Cells, Cytoplasm (PMID 34642769)
- [Rotenone affects ATP metabolic process] which results in decreased abundance of Adenosine Triphosphate, in Hep G2 Cells, Mitochondria (PMID 34642769)
- [Rotenone affects ATP metabolic process] which results in decreased abundance of Adenosine Triphosphate, in Neurons, Cell Line, Tumor (PMID 37156403)
- [Rotenone co-treated with chromium hexavalent ion] affects ATP metabolic process, in HeLa Cells (PMID 24732427)
- [[Rotenone co-treated with chromium hexavalent ion] affects ATP metabolic process] which results in decreased abundance of Adenosine Triphosphate, in HeLa Cells (PMID 24732427)
- Rotenone inhibits the reaction [sodium arsenite results in increased ATP metabolic process], in U937 Cells (PMID 28703385)
- Rotenone inhibits the reaction [[sodium arsenite results in increased ATP metabolic process] which results in decreased abundance of Adenosine Triphosphate], in U937 Cells (PMID 28703385)
- Rotenone results in increased ATP metabolic process, in Neural Stem Cells, Cell Line, Tumor (PMID 30141137)
- [Rotenone results in increased ATP metabolic process] which results in decreased abundance of Adenosine Triphosphate, in Neural Stem Cells, Cell Line, Tumor (PMID 30141137)
- ATP6V0A1 protein affects the reaction [[Rifampin inhibits the reaction [Rotenone results in increased autophagosome assembly]] which results in increased autolysosome], in Microglia, Cell Line, Transformed (PMID 31648047)
- [Rifampin inhibits the reaction [Rotenone results in increased autophagosome assembly]] which results in increased autolysosome, in Microglia, Cell Line, Transformed (PMID 31648047)
- Rifampin inhibits the reaction [Rotenone results in increased autophagosome assembly], in Microglia, Cell Line, Transformed (PMID 31648047)
- [Rotenone co-treated with kaempferol] results in increased autophagosome assembly, in Neurons, Cell Line, Tumor (PMID 20594614)
- Rotenone results in increased autophagosome assembly, in Neurons, Cell Line, Tumor (PMID 20594614)
- Rotenone results in increased autophagosome assembly, in Microglia, Cell Line, Transformed (PMID 31648047)
- Kynurenine inhibits the reaction [Rotenone results in increased autophagy], in Dopaminergic Neurons, Cell Line, Tumor (PMID 37979659)
- Rosiglitazone inhibits the reaction [Rotenone results in increased autophagy], in Neurons, Cell Line, Tumor (PMID 24374061)
- [Rotenone affects the localization of SNCA protein mutant form] which results in increased autophagy, in Inclusion Bodies, Neurons, Cell Line, Tumor (PMID 19628769)
- [Rotenone affects the localization of SNCA protein] which results in increased autophagy, in Inclusion Bodies, Neurons, Cell Line, Tumor (PMID 19628769)
- Rotenone results in increased autophagy, in Neurons, Cell Line, Tumor (PMID 24374061)
- Rotenone results in increased autophagy, in Dopaminergic Neurons, Cell Line, Tumor (PMID 37979659)
- isosalipurposide inhibits the reaction [Rotenone results in increased autophagy of mitochondrion], in Hep G2 Cells (PMID 26028482)
- Rotenone results in increased autophagy of mitochondrion, in Hep G2 Cells (PMID 26028482)
- Rotenone results in increased autophagy of mitochondrion, in Neurons, Cell Line, Tumor (PMID 24036476)
- [Rotenone co-treated with Carbachol] results in increased calcium-mediated signaling, in Brain, Cell Line, Tumor (PMID 11164812)
- Rotenone results in decreased cell cycle, in Thymus Gland, Cell Line, Tumor (PMID 21223980)
- Rotenone results in decreased cell cycle, in HEK293 Cells (PMID 21223980)
- 3-methyladenine inhibits the reaction [Rotenone results in increased cell death], in Cell Line, Tumor (PMID 27133439)
- Acetyl Coenzyme A inhibits the reaction [Rotenone results in increased cell death], in Neurons, Cell Line, Tumor (PMID 22906069)
- Adenosine Triphosphate inhibits the reaction [Rotenone results in increased cell death], in Neurons, Cell Line, Tumor (PMID 22906069)
- ALDH2 protein inhibits the reaction [Rotenone results in increased cell death], in Cell Line, Tumor (PMID 25263579)
- bafilomycin A inhibits the reaction [Hemin inhibits the reaction [Rotenone results in increased cell death]], in Neurons, Cell Line, Tumor (PMID 24451142)
- bafilomycin A inhibits the reaction [Resveratrol inhibits the reaction [Rotenone results in increased cell death]], in Neurons, Cell Line, Tumor (PMID 24451142)
- BAG1 protein mutant form inhibits the reaction [Rotenone results in increased cell death], in Cell Line, Tumor (PMID 25106480)
- Creatine analog inhibits the reaction [Rotenone results in increased cell death], in Neurons, Cell Line, Tumor (PMID 22906069)
- echinacoside inhibits the reaction [Rotenone results in increased cell death], in HEK293 Cells (PMID 23189969)
- Guanosine Triphosphate inhibits the reaction [Rotenone results in increased cell death], in Neurons, Cell Line, Tumor (PMID 22906069)
- Hemin inhibits the reaction [Rotenone results in increased cell death], in Neurons, Cell Line, Tumor (PMID 24451142)
- N(1)-methylnicotinamide inhibits the reaction [Rotenone results in increased cell death], in Neurons, Cell Line, Tumor (PMID 23868305)
- N-(2-(2-methoxy-6H-dipyrido(2,3-a-3,2-e)pyrrolizin-11-yl)ethyl)-2-furamide affects the reaction [Rotenone results in increased cell death], in Astrocytes, Cell Line, Tumor, Mitochondria (PMID 22289031)
- PARK7 protein affects the reaction [UCP0054278 inhibits the reaction [Rotenone results in increased cell death]], in Neurons, Cell Line, Tumor (PMID 22041943)
- Phosphoenolpyruvate inhibits the reaction [Rotenone results in increased cell death], in Neurons, Cell Line, Tumor (PMID 22906069)
- PTPN1 protein affects the reaction [Rotenone results in increased cell death], in Neurons, Cell Line, Tumor (PMID 28359145)
- Resveratrol inhibits the reaction [Rotenone results in increased cell death], in Neurons, Cell Line, Tumor (PMID 21778691, 24451142)
- Rosiglitazone inhibits the reaction [Rotenone results in increased cell death], in Neurons, Cell Line, Tumor (PMID 24374061)
- Rotenone analog results in increased cell death, in MCF-7 Cells (PMID 22560901)
- Rotenone inhibits the reaction [tert-Butylhydroperoxide results in increased cell death], in KB Cells (PMID 11527970)
- Rotenone inhibits the reaction [tert-Butylhydroperoxide results in increased cell death], in U937 Cells (PMID 10486581, 11527970)
- Rotenone promotes the reaction [FAS protein affects cell death], in Cerebellum, Neuroglia, Cell Line, Tumor (PMID 19633536)
- Rotenone results in increased cell death, in Thymus Gland, Cell Line, Tumor (PMID 21223980)
- Rotenone results in increased cell death, in HEK293 Cells (PMID 21223980, 23189969)
- Rotenone results in increased cell death, in Neurons, Cell Line, Tumor (PMID 21778691, 22041943, 22906069)
- Rotenone results in increased cell death, in Cell Line, Tumor (PMID 25106480, 25263579, 27133439)
- Rotenone results in increased cell death, in Dopaminergic Neurons (PMID 25130663, 29428530)
- Rotenone results in increased cell death, in Astrocytes, Cell Line, Tumor, Mitochondria (PMID 22289031)
- Rotenone results in increased cell death, in Hep G2 Cells, Spheroids, Cellular (PMID 32607615)
- [SNCA protein affects the susceptibility to Rotenone] which results in increased cell death, in HEK293 Cells (PMID 22319455)
- TP53 mutant form inhibits the reaction [Rotenone results in increased cell death], in Thymus Gland, Cell Line, Tumor (PMID 21223980)
- TRAP1 protein inhibits the reaction [[SNCA protein affects the susceptibility to Rotenone] which results in increased cell death], in HEK293 Cells (PMID 22319455)
- UCP0054278 inhibits the reaction [Rotenone results in increased cell death], in Neurons, Cell Line, Tumor (PMID 22041943)
- zinc protoporphyrin inhibits the reaction [Hemin inhibits the reaction [Rotenone results in increased cell death]], in Neurons, Cell Line, Tumor (PMID 24451142)
- zinc protoporphyrin inhibits the reaction [Resveratrol inhibits the reaction [Rotenone results in increased cell death]], in Neurons, Cell Line, Tumor (PMID 24451142)
- 2-(4-morpholinyl)-8-phenyl-4H-1-benzopyran-4-one inhibits the reaction [Duloxetine Hydrochloride inhibits the reaction [Rotenone results in increased cell growth]], in Neurons, Cell Line, Tumor (PMID 29134401)
- DNM1L protein inhibits the reaction [Melatonin inhibits the reaction [Rotenone results in decreased cell growth]], in Neurons, Cell Line, Tumor (PMID 29183837)
- Duloxetine Hydrochloride inhibits the reaction [Rotenone results in increased cell growth], in Neurons, Cell Line, Tumor (PMID 29134401)
- Melatonin inhibits the reaction [Rotenone results in decreased cell growth], in Neurons, Cell Line, Tumor (PMID 29183837)
- NFE2L1 protein affects the reaction [Rotenone results in decreased cell growth], in Neurons, Cell Line, Tumor (PMID 27345029)
- PTPN1 protein affects the reaction [Rotenone results in decreased cell growth], in Neurons, Cell Line, Tumor (PMID 28359145)
- Rotenone affects cell growth, in Neurons, Cell Line (PMID 29331484)
- Rotenone inhibits the reaction [[GDNF protein co-treated with BDNF protein] results in increased cell growth], in Foreskin, Fibroblasts, Cell Line (PMID 29428530)
- Rotenone results in decreased cell growth, in Mesencephalon, Dopaminergic Neurons, Cell Line, Transformed (PMID 29955902)
- Rotenone results in decreased cell growth, in Neurons, Cell Line, Tumor (PMID 27345029, 28359145, 29183837)
- Rotenone results in increased cell growth, in Neurons, Cell Line, Tumor (PMID 29134401)
